Participants:
- N,N'-diacetylchitobiose: CHEBI:28681; formula C16H28N2O11, charge 0; SMILES CC(=O)N[C@H]1[C@H](O[C@H]2[C@H](O)[C@@H](NC(C)=O)C(O)O[C@@H]2CO)O[C@H](CO)[C@@H](O)[C@@H]1O
- H2O [water]: CHEBI:15377; formula H2O, charge 0; SMILES O
- 2 x N-acetyl-D-glucosamine: CHEBI:506227; formula C8H15NO6, charge 0; SMILES CC(=O)N[C@H]1C(O)O[C@H](CO)[C@@H](O)[C@@H]1O
Reaction SMILES (left to right): CC(=O)N[C@H]1[C@H](O[C@H]2[C@H](O)[C@@H](NC(C)=O)C(O)O[C@@H]2CO)O[C@H](CO)[C@@H](O)[C@@H]1O.[H]O[H]>>CC(=O)N[C@H]1C(O)O[C@H](CO)[C@@H](O)[C@@H]1O.CC(=O)N[C@H]1C(O)O[C@H](CO)[C@@H](O)[C@@H]1O
Status: approved, chemically balanced.

Enzymes curated in Swiss-Prot (4 proteins, 4 organisms):
- Bos taurus (Bovine): CTBS, Di-N-acetylchitobiase (Q01458; physiological direction left-to-right; experimental; PMID:1527079)
- Homo sapiens (Human): CTBS, Di-N-acetylchitobiase (Q01459; physiological direction left-to-right; experimental; PMID:1527079)
- Mus musculus (Mouse): Ctbs, Di-N-acetylchitobiase (Q8R242; physiological direction left-to-right; experimental; PMID:18440730, PMID:22465033, PMID:32799730)
- Rattus norvegicus (Rat): Ctbs, Di-N-acetylchitobiase (Q01460; physiological direction left-to-right; experimental; PMID:2751306)

These participants make up RHEA:30671: N,N'-diacetylchitobiose + H2O = 2 N-acetyl-D-glucosamine
Cross-references: KEGG R00022
